RHEA:55192: 3-methyldodecanoyl-CoA + 2-oxoglutarate + O2 = 2-hydroxy-3-methyldodecanoyl-CoA + succinate + CO2

Participants:
- 3-methyldodecanoyl-CoA [3-methyldodecanoyl-CoA(4−)]: CHEBI:138637; formula C34H56N7O17P3S, charge -4; SMILES CCCCCCCCCC(C)CC(=O)SCCNC(=O)CCNC(=O)[C@H](O)C(C)(C)COP(=O)([O-])OP(=O)([O-])OC[C@H]1O[C@@H](n2cnc3c(N)ncnc32)[C@H](O)[C@@H]1OP(=O)([O-])[O-]
- 2-oxoglutarate [2-oxoglutarate(2−)]: CHEBI:16810; formula C5H4O5, charge -2; SMILES O=C([O-])CCC(=O)C(=O)[O-]
- O2 [dioxygen]: CHEBI:15379; formula O2, charge 0; SMILES O=O
- 2-hydroxy-3-methyldodecanoyl-CoA [2-hydroxy-3-methyldodecanoyl-CoA(4−)]: CHEBI:138636; formula C34H56N7O18P3S, charge -4; SMILES CCCCCCCCCC(C)C(O)C(=O)SCCNC(=O)CCNC(=O)[C@H](O)C(C)(C)COP(=O)([O-])OP(=O)([O-])OC[C@H]1O[C@@H](n2cnc3c(N)ncnc32)[C@H](O)[C@@H]1OP(=O)([O-])[O-]
- succinate [succinate(2−)]: CHEBI:30031; formula C4H4O4, charge -2; SMILES O=C([O-])CCC(=O)[O-]
- CO2 [carbon dioxide]: CHEBI:16526; formula CO2, charge 0; SMILES O=C=O
Reaction SMILES (left to right): CCCCCCCCCC(C)CC(=O)SCCNC(=O)CCNC(=O)[C@H](O)C(C)(C)COP(=O)([O-])OP(=O)([O-])OC[C@H]1O[C@@H](N2C=NC3=C2N=CN=C3N)[C@H](O)[C@@H]1OP(=O)([O-])[O-].O=C([O-])CCC(=O)C(=O)[O-].O=O>>CCCCCCCCCC(C)C(O)C(=O)SCCNC(=O)CCNC(=O)[C@H](O)C(C)(C)COP(=O)([O-])OP(=O)([O-])OC[C@H]1O[C@@H](N2C=NC3=C2N=CN=C3N)[C@H](O)[C@@H]1OP(=O)([O-])[O-].O=C([O-])CCC(=O)[O-].O=C=O
Status: approved, chemically balanced.
Specific form of: a 3-methyl fatty acyl-CoA + 2-oxoglutarate + O2 = a 2-hydroxy-3-methyl fatty acyl-CoA + succinate + CO2 (RHEA:43996)

Enzymes curated in Swiss-Prot (4 proteins, 4 organisms):
- Homo sapiens (Human): PHYH, Phytanoyl-CoA dioxygenase, peroxisomal (O14832; physiological direction left-to-right; experimental; PMID:12923223)
- Bos taurus (Bovine): PHYH, Phytanoyl-CoA dioxygenase, peroxisomal (O18778; physiological direction left-to-right; by similarity)
- Mus musculus (Mouse): Phyh, Phytanoyl-CoA dioxygenase, peroxisomal (O35386; physiological direction left-to-right; by similarity)
- Rattus norvegicus (Rat): Phyh, Phytanoyl-CoA dioxygenase, peroxisomal (P57093; physiological direction left-to-right; by similarity)

Literature: PMID:12923223
